Ethylene Glycol
Xenopus laevis, Comparative Toxicogenomics Database, MeSH D019855

Interactions in context:
- [naphthalene co-treated with Ethylene Glycol co-treated with terics co-treated with Octoxynol] inhibits the reaction [Triiodothyronine results in increased expression of DIO3 mRNA] (PMID 33681995)
- Ethylene Glycol inhibits the reaction [Triiodothyronine results in increased expression of KLF9 mRNA] (PMID 33681995)
- [naphthalene co-treated with Ethylene Glycol co-treated with terics co-treated with Octoxynol] inhibits the reaction [Triiodothyronine results in increased expression of KLF9 mRNA] (PMID 33681995)
- Ethylene Glycol inhibits the reaction [Triiodothyronine results in increased expression of THRB mRNA] (PMID 33681995)
- [naphthalene co-treated with Ethylene Glycol co-treated with terics co-treated with Octoxynol] inhibits the reaction [Triiodothyronine results in increased expression of THRB mRNA] (PMID 33681995)
- [naphthalene co-treated with Ethylene Glycol co-treated with terics co-treated with Octoxynol] inhibits the reaction [Triiodothyronine results in decreased expression of TSHB mRNA] (PMID 33681995)

Effects on cell and tissue processes:
- [cumene co-treated with terics co-treated with Nonidet P-40 co-treated with Ethylene Glycol co-treated with n-butoxyethanol co-treated with naphthalene] results in decreased cellular response to virus, in Kidney (PMID 30011011)
- [[cumene co-treated with terics co-treated with Nonidet P-40 co-treated with Ethylene Glycol co-treated with n-butoxyethanol co-treated with naphthalene] results in decreased cellular response to virus] which results in decreased expression of TNF.L mRNA, in Kidney (PMID 30011011)
- [naphthalene co-treated with Ethylene Glycol co-treated with terics co-treated with Octoxynol] results in decreased metamorphosis, in Embryo, Nonmammalian (PMID 33681995)
- [cumene co-treated with terics co-treated with Nonidet P-40 co-treated with Ethylene Glycol co-treated with n-butoxyethanol co-treated with naphthalene] affects regulation of defense response to virus by host, in Kidney (PMID 30011011)
- [[cumene co-treated with terics co-treated with Nonidet P-40 co-treated with Ethylene Glycol co-treated with n-butoxyethanol co-treated with naphthalene] affects regulation of defense response to virus by host] which results in decreased expression of TNF.L mRNA, in Kidney (PMID 30011011)
- Ethylene Glycol affects regulation of T cell differentiation in thymus, in Embryo, Nonmammalian, Thymus Gland, Thymocytes (PMID 33681995)
- [naphthalene co-treated with Ethylene Glycol co-treated with terics co-treated with Octoxynol] affects regulation of T cell differentiation in thymus, in Embryo, Nonmammalian, Thymus Gland, Thymocytes (PMID 33681995)
- [naphthalene co-treated with Ethylene Glycol co-treated with terics co-treated with Octoxynol] results in decreased thyroid gland development, in Embryo, Nonmammalian, Thyroid Gland (PMID 33681995)
